arabinoxylan
Homo sapiens, Comparative Toxicogenomics Database, MeSH C085118

Arabinoxylan results in increased expression of mRNA:
- FGF7 (PMID 15678371)
